Organism: Escherichia coli K-12 MG1655
General function: Involved in lactate oxidation
Specific function: Specific function unknown

## Reactions
L-Lactic acid + Menaquinone 8 => Menaquinol 8 + Pyruvic acid

## Metabolites
L-Lactic acid; Menaquinol 8; Pyruvic acid; Ubiquinol-8; Ubiquinone-8

## Gene Ontology
Function: binding; catalytic activity; electron carrier activity; iron-sulfur cluster binding; metal cluster binding; oxidoreductase activity
Process: carboxylic acid metabolic process; cellular metabolic process; lactate metabolic process; lactate oxidation; metabolic process; monocarboxylic acid metabolic process; organic acid metabolic process; oxidation reduction; oxoacid metabolic process

## References
PMID 9278503, PMID 19201793, PMID 16738553

Protein: Uncharacterized electron transport protein ykgF (ykgF, b0307, UniProt P77536)